Data on one enzyme class from the literature (BRENDA) (part 1 of 3)
Reaction: ATP + H2O = ADP + phosphate

Confalonieri, F.; Duguet, M. A 200-amino acid ATPase module in search of a basic function (1995), Bioessays, 17, 639-650.
Organisms: Candida albicans, Drosophila melanogaster, Mus musculus, Saccharomyces cerevisiae, Sulfolobus acidocaldarius, Xenopus laevis, Cricetulus longicaudatus, Homo sapiens
Reaction and mechanism: ATP + H2O = ADP + phosphate (large family of ATP-hydrolysing enzymes involved in the heterotypic fusion of membrane vesicles with target membranes and the homotypic fusion of various membrane compartments. They belong to the AAA-type (ATPase associated with a variety of cell activities) ATPase superfamily. They include peroxin, which apparently is involved in Zellweger 's syndrome.) [Drosophila melanogaster, Mus musculus, Homo sapiens, Saccharomyces cerevisiae, Sulfolobus acidocaldarius, Xenopus laevis, Candida albicans, Cricetulus longicaudatus]
Natural substrates and products: ATP + H2O -> ADP + phosphate [Drosophila melanogaster, Mus musculus, Homo sapiens, Saccharomyces cerevisiae, Sulfolobus acidocaldarius, Xenopus laevis, Candida albicans, Cricetulus longicaudatus]
Specific activity: 0.083 µmol/min/mg [Xenopus laevis]
Localisation: endoplasmic reticulum [Drosophila melanogaster, Homo sapiens, Saccharomyces cerevisiae]; Golgi apparatus [Drosophila melanogaster, Homo sapiens, Saccharomyces cerevisiae]
Subunits: oligomer [Xenopus laevis]

Finken-Eigen, M.; Roehricht, R.A.; Koehrer, K. The VPS4 gene is involved in protein transport out of a yeast pre-vacuolar endosome-like compartment (1997), Curr. Genet., 31, 469-480.
Organisms: Homo sapiens, Mus musculus, Saccharomyces cerevisiae, Schizosaccharomyces pombe
Reaction and mechanism: ATP + H2O = ADP + phosphate (large family of ATP-hydrolysing enzymes involved in the heterotypic fusion of membrane vesicles with target membranes and the homotypic fusion of various membrane compartments. They belong to the AAA-type (ATPase associated with a variety of cell activities) ATPase superfamily. They include peroxin, which apparently is involved in Zellweger 's syndrome.) [Mus musculus, Homo sapiens, Saccharomyces cerevisiae, Schizosaccharomyces pombe]
Natural substrates and products: ATP + H2O -> ADP + phosphate [Mus musculus, Homo sapiens, Saccharomyces cerevisiae, Schizosaccharomyces pombe]
Localisation: cytosol [Saccharomyces cerevisiae]; endoplasmic reticulum [Homo sapiens, Saccharomyces cerevisiae]; Golgi apparatus [Homo sapiens, Saccharomyces cerevisiae]
Molecular weight: 48100 Da (predicted from amino acid sequence) [Saccharomyces cerevisiae]
Cloning: constructing of a genomic library from the haploid yeast strain SD228-7 using the Escherichia coli-yeast shuttle vector pCS19 [Saccharomyces cerevisiae]

Babst, M.; Sato, T.K.; Banta, L.M.; Emr, S.D. Endosomal transport function in yeast requires a novel AAA-type ATPase, Vps4p (1997), EMBO J., 16, 1820-1831.
Organisms: Homo sapiens, Mus musculus, Saccharomyces cerevisiae, Schizosaccharomyces pombe
Reaction and mechanism: ATP + H2O = ADP + phosphate (large family of ATP-hydrolysing enzymes involved in the heterotypic fusion of membrane vesicles with target membranes and the homotypic fusion of various membrane compartments. They belong to the AAA-type (ATPase associated with a variety of cell activities) ATPase superfamily. They include peroxin, which apparently is involved in Zellweger 's syndrome.) [Mus musculus, Homo sapiens, Saccharomyces cerevisiae, Schizosaccharomyces pombe]
Natural substrates and products: ATP + H2O -> ADP + phosphate [Mus musculus, Homo sapiens, Saccharomyces cerevisiae, Schizosaccharomyces pombe]
Inhibitors (-): N-ethylmaleimide [Saccharomyces cerevisiae]
Specific activity: 0.45 µmol/min/mg (Vps4p) [Saccharomyces cerevisiae]
Localisation: cytosol [Saccharomyces cerevisiae]; endoplasmic reticulum [Homo sapiens, Saccharomyces cerevisiae]; Golgi apparatus [Homo sapiens, Saccharomyces cerevisiae]
Subunits: monomer (1 * 60000, SDS-PAGE) [Saccharomyces cerevisiae]
Molecular weight: 48000 Da (predicted from amino acid sequence) [Saccharomyces cerevisiae]; 60000 Da (recombinant enzyme, purified from E. coli, gel filtration) [Saccharomyces cerevisiae]
Cloning: VPS4 gene cloned and overexpressed in Escherichia coli XL1-blue, using a GST fusion vector [Saccharomyces cerevisiae]
Purification: recombinant protein, expressed in Escherichia coli XL1-blue [Saccharomyces cerevisiae]

Patel, S.; Latterich, M. The AAA team: related ATPases with diverse functions (1998), Trends Cell Biol., 8, 65-71.
Organisms: Drosophila melanogaster, Mus musculus, Saccharomyces cerevisiae
Reaction and mechanism: ATP + H2O = ADP + phosphate (large family of ATP-hydrolysing enzymes involved in the heterotypic fusion of membrane vesicles with target membranes and the homotypic fusion of various membrane compartments. They belong to the AAA-type (ATPase associated with a variety of cell activities) ATPase superfamily. They include peroxin, which apparently is involved in Zellweger 's syndrome.) [Mus musculus, Saccharomyces cerevisiae, Drosophila melanogaster]
Natural substrates and products: ATP + H2O -> ADP + phosphate [Mus musculus, Saccharomyces cerevisiae, Drosophila melanogaster]

Faber, K.N.; Heyman, J.A.; Subramani, S. Two AAA family peroxins, PpPex1p and PpPex6p, interact with each other in an ATP-dependent manner and are associated with different subcellular membranous structures distinct from peroxisomes (1998), Mol. Cell. Biol., 18, 936-943.
Organisms: Homo sapiens, Komagataella pastoris
Reaction and mechanism: ATP + H2O = ADP + phosphate (large family of ATP-hydrolysing enzymes involved in the heterotypic fusion of membrane vesicles with target membranes and the homotypic fusion of various membrane compartments. They belong to the AAA-type (ATPase associated with a variety of cell activities) ATPase superfamily. They include peroxin, which apparently is involved in Zellweger 's syndrome.) [Homo sapiens, Komagataella pastoris]
Natural substrates and products: ATP + H2O -> ADP + phosphate [Homo sapiens, Komagataella pastoris]
Localisation: cytosol [Komagataella pastoris]
Molecular weight: 320000-400000 Da (heterodimeric PpPex1p-PpPex6p complex) [Komagataella pastoris]
Application: medicine (diagnosis, HsPex6p mutations are one of the causes of Zellweger syndrome) [Homo sapiens]

Tamura, S.; Shimozawa, N.; Suzuki, Y.; Tsukamoto, T.; Osumi, T.; Fujiki, Y. A cytoplasmic AAA family peroxin, Pex1p, interacts with Pex6p (1998), Biochem. Biophys. Res. Commun., 245, 883-886.
Organisms: Homo sapiens, Rattus norvegicus
Reaction and mechanism: ATP + H2O = ADP + phosphate (large family of ATP-hydrolysing enzymes involved in the heterotypic fusion of membrane vesicles with target membranes and the homotypic fusion of various membrane compartments. They belong to the AAA-type (ATPase associated with a variety of cell activities) ATPase superfamily. They include peroxin, which apparently is involved in Zellweger 's syndrome.) [Homo sapiens, Rattus norvegicus]
Natural substrates and products: ATP + H2O -> ADP + phosphate [Homo sapiens, Rattus norvegicus]
Localisation: cytoplasm [Homo sapiens, Rattus norvegicus]
Source tissue: fibroblast (from PBD patients) [Homo sapiens]
Molecular weight: 143000 Da (Pex1p) [Homo sapiens]
Cloning: isolation of PEX2 and PEX6 cDNA, Pex1p expressed in wild-type chinese hamster ovary cells, CHO-K1 [Homo sapiens]
Application: medicine (HsPEX1 is the causative gene for peroxisome-deficiency autosomal recessive disorders like cerebro-hepato-renal Zellweger syndrome, neonatal adrenoleukodystrophy and infantile refsum disease) [Homo sapiens]

Babst, M.; Wendland, B.; Estepa, E.J.; Emr, S.D. The Vps4p AAA ATPase regulates membrane association of a Vps protein complex required for normal endosome function (1998), EMBO J., 17, 2982-2993.
Organisms: Saccharomyces cerevisiae
Reaction and mechanism: ATP + H2O = ADP + phosphate (large family of ATP-hydrolysing enzymes involved in the heterotypic fusion of membrane vesicles with target membranes and the homotypic fusion of various membrane compartments. They belong to the AAA-type (ATPase associated with a variety of cell activities) ATPase superfamily. They include peroxin, which apparently is involved in Zellweger 's syndrome.)
Natural substrates and products: ATP + H2O -> ADP + phosphate
Localisation: endosome
Subunits: decamer (mutants Vps4pE233Q and Vps4pdeltaCC/E233Q, SDS-PAGE); dimer (SDS-PAGE)
Molecular weight: 48000 Da (predicted from amino acid sequence); 85000 Da (mutant Vps4pdeltaCC/E233Q, gel filtration); 95000 Da (Vps4p, gel filtration); 400000 Da (mutant Vps4pdeltaCC/E233Q, gel filtration); 440000 Da (mutant Vps4pE233Q, gel filtration)
Cloning: VPS24 gene cloned from a yeast genomic library

Imamura, A.; Tamura, S.; Shimozawa, N.; Suzuki, Y.; Zhang, Z.; Tsukamoto, T.; Orii, T.; Kondo, N.; Osumi, T.; Fujiki, Y. Temperature-sensitive mutation in PEX1 moderates the phenotypes of peroxisome deficiency disorders (1998), Hum. Mol. Genet., 7, 2089-2094.
Organisms: Homo sapiens
Reaction and mechanism: ATP + H2O = ADP + phosphate (large family of ATP-hydrolysing enzymes involved in the heterotypic fusion of membrane vesicles with target membranes and the homotypic fusion of various membrane compartments. They belong to the AAA-type (ATPase associated with a variety of cell activities) ATPase superfamily. They include peroxin, which apparently is involved in Zellweger 's syndrome.)
Natural substrates and products: ATP + H2O -> ADP + phosphate
Source tissue: fibroblast (from PBD patients); skin fibroblast
Cloning: cloning of PEX2, PEX6, PEX12 and PEX1 using yeast genes for homology search
Application: medicine (HsPEX1 is the causative gene for peroxisome-deficiency autosomal recessive disorders like cerebro-hepato-renal Zellweger syndrome, neonatal adrenoleukodystrophy and infantile refsum disease)

Meyer, H.H.; Kondo, H.; Warren, G. The p47 co-factor regulates the ATPase activity of the membrane fusion protein, p97 (1998), FEBS Lett., 437, 255-257.
Organisms: Rattus norvegicus, Saccharomyces cerevisiae, Xenopus laevis
Reaction and mechanism: ATP + H2O = ADP + phosphate (large family of ATP-hydrolysing enzymes involved in the heterotypic fusion of membrane vesicles with target membranes and the homotypic fusion of various membrane compartments. They belong to the AAA-type (ATPase associated with a variety of cell activities) ATPase superfamily. They include peroxin, which apparently is involved in Zellweger 's syndrome.) [Rattus norvegicus, Saccharomyces cerevisiae, Xenopus laevis]
Natural substrates and products: ATP + H2O -> ADP + phosphate [Rattus norvegicus, Saccharomyces cerevisiae, Xenopus laevis]
Substrates and products: ATP + H2O -> ADP + phosphate (ATP in form of MgATP2-) [Rattus norvegicus]
Activators (+): p47 (cofactor to ATPase p97) [Rattus norvegicus]
KM: 0.62 mM for MgATP2- [Rattus norvegicus]
Specific activity: 0.3 µmol/min/mg (p97) [Rattus norvegicus]; 0.72 µmol/min/mg [Xenopus laevis]; 1.56 µmol/min/mg (cdc48) [Saccharomyces cerevisiae]
Localisation: cytoplasm [Rattus norvegicus]; cytosol [Rattus norvegicus, Saccharomyces cerevisiae]
Source tissue: liver [Rattus norvegicus]
pH optimum: 9 (p97) [Rattus norvegicus]
Purification: p97 [Rattus norvegicus]

Yoshimori, T.; Yamagata, F.; Yamamoto, A.; Mizushima, N.; Kabeya, Y.; Nara, A.; Miwako, I.; Ohashi, M.; Ohsumi, M.; Ohsumi, Y. The mouse SKD1, a homologue of yeast Vps4p, is required for normal endosomal trafficking and morphology in mammalian cells (2000), Mol. Biol., 11, 747-763.
Organisms: Homo sapiens, Mus musculus, Saccharomyces cerevisiae, Rattus norvegicus
Reaction and mechanism: ATP + H2O = ADP + phosphate (large family of ATP-hydrolysing enzymes involved in the heterotypic fusion of membrane vesicles with target membranes and the homotypic fusion of various membrane compartments. They belong to the AAA-type (ATPase associated with a variety of cell activities) ATPase superfamily. They include peroxin, which apparently is involved in Zellweger 's syndrome.) [Mus musculus, Homo sapiens, Rattus norvegicus, Saccharomyces cerevisiae]
Natural substrates and products: ATP + H2O -> ADP + phosphate [Mus musculus, Homo sapiens, Rattus norvegicus, Saccharomyces cerevisiae]
Inhibitors (-): bafilomycin A [Mus musculus]
Localisation: cytoplasm [Homo sapiens, Rattus norvegicus]
Source tissue: kidney [Mus musculus, Rattus norvegicus]
Cloning: SKD1 cDNA amplified by reverse transcription-PCR [Mus musculus]

Collins, C.S.; Kalish, J.E.; Morrell, J.C.; McCaffery, J.M.; Gould, S.J. The peroxisome biogenesis factors pex4p, pex22p, pex1p, and pex6p act in the terminal steps of peroxisomal matrix protein import (2000), Mol. Cell. Biol., 20, 7516-7526.
Organisms: Komagataella pastoris
Reaction and mechanism: ATP + H2O = ADP + phosphate (large family of ATP-hydrolysing enzymes involved in the heterotypic fusion of membrane vesicles with target membranes and the homotypic fusion of various membrane compartments. They belong to the AAA-type (ATPase associated with a variety of cell activities) ATPase superfamily. They include peroxin, which apparently is involved in Zellweger 's syndrome.)
Natural substrates and products: ATP + H2O -> ADP + phosphate

Horsnell, W.G.; Steel, G.J.; Morgan, A. Analysis of NSF mutants reveals residues involved in SNAP binding and ATPase stimulation (2002), Biochemistry, 41, 5230-5235.
Organisms: Saccharomyces cerevisiae
Natural substrates and products: ATP + H2O -> ADP + phosphate
Variants: A505L (lethal mutation); E350Q (lethal mutation); G89D (higher intrinsic ATPase activity than wild-type, no stimulation by Sec17)
Cloning: expression in Escherichia coli

Uchiyama, K.; Jokitalo, E.; Kano, F.; Murata, M.; Zhang, X.; Canas, B.; Newman, R.; Rabouille, C.; Pappin, D.; Freemont, P.; Kondo, H. VCIP135, a novel essential factor for p97/p47-mediated membrane fusion, is required for Golgi and ER assembly in vivo (2002), J. Cell Biol., 159, 855-866.
Organisms: Rattus norvegicus
Natural substrates and products: ATP + H2O -> ADP + phosphate
Cofactors: the protein p47 forms a tight complex with p97, which is essential for the in vitro Golgi reassmbly
Activators (+): the protein VCIP135 is essential for p97/p47-mediated membrane fusion
Localisation: cytosol
Source tissue: liver

Yeo, S.C.; Xu, L.; Ren, J.; Boulton, V.J.; Wagle, M.D.; Liu, C.; Ren, G.; Wong, P.; Zahn, R.; Sasajala, P.; Yang, H.; Piper, R.C.; Munn, A.L. Vps20p and Vta1p interact with Vps4p and function in multivesicular body sorting and endosomal transport in Saccharomyces cerevisiae (2003), J. Cell Sci., 116, 3957-3970.
Organisms: Saccharomyces cerevisiae
Natural substrates and products: ATP + H2O -> ADP + phosphate
Activators (+): Vps4p directly binds Vps20p and Vta1p in vitro
Localisation: endosome
Variants: E233Q (no ATP hydrolysis, enhanced binding to Vps20p and Vta1p in vitro); K179A (no ATP binding, enhanced binding to Vps20p and Vta1p in vitro)

Fujita, H.; Umezuki, Y.; Imamura, K.; Ishikawa, D.; Uchimura, S.; Nara, A.; Yoshimori, T.; Hayashizaki, Y.; Kawai, J.; Ishidoh, K.; Tanaka, Y.; Himeno, M. Mammalian class E Vps proteins, SBP1 and mVps2/CHMP2A, interact with and regulate the function of an AAA-ATPase SKD1/Vps4B (2004), J. Cell Sci., 117, 2997-3009.
Organisms: Mus musculus
Natural substrates and products: ATP + H2O -> ADP + phosphate
Substrates and products: ATP + H2O -> ADP + phosphate (involved in membrane transport through endosome)
Activators (+): SKD1 E Vps proteins SBP1 and mVps2 interact with SKD1
Variants: E235Q (no ATPase activity, mutation leads to perturbation of various membrane transports via endosomes)
Cloning: expression in rat 3Y1B fibroblast cells

Mohtashami, M.; Stewart, B.A.; Boulianne, G.L.; Trimble, W.S. Analysis of the mutant Drosophila N-ethylmaleimide sensitive fusion-1 protein in comatose reveals molecular correlates of the behavioural paralysis (2001), J. Neurochem., 77, 1407-1417.
Organisms: Drosophila melanogaster
Natural substrates and products: ATP + H2O -> ADP + phosphate
Localisation: synaptic vesicle
Source tissue: neuron (predominantly expressed in larval and adult nervous system, dNSF-1 is abundant in synaptic vesicle fraction and may have a function in synaptic vesicle release)

Whiteheart, S.W.; Matveeva, E.A. Multiple binding proteins suggest diverse functions for the N-ethylmaleimide sensitive factor (2004), J. Struct. Biol., 146, 32-43.
Organisms: Homo sapiens
Natural substrates and products: ATP + H2O -> ADP + phosphate
Localisation: cytosol
Variants: E329Q (no ATPase activity); K266A (no nucleotide binding); K549A (decrease in NSF vesicular transport activity); NSF DELTA-N mutant fails to bind to SNAP-SNARE complex

Dalal, S.; Rosser, M.F.N.; Cyr, D.M.; Hanson, P.I. Distinct roles for the AAA ATPases NSF and p97 in the secretory pathway (2004), Mol. Biol. Cell, 15, 637-648.
Organisms: Cricetulus griseus, Mus musculus
Natural substrates and products: ATP + H2O -> ADP + phosphate [Cricetulus griseus, Mus musculus]
Localisation: cytosol [Cricetulus griseus, Mus musculus]
Variants: E305Q (mutant assembles into oligomer like wild-type, similar ATPase activity as wild-type) [Mus musculus]; E305Q/E578Q (no ATPase activity) [Mus musculus]; E329Q (in contrast to wild-type NFS E329Q mutant is enriched on various structures throughout the cell and is only minimally released by saponin permeabilization) [Cricetulus griseus]; E578Q (mutant assembles into oligomer like wild-type, severely impaired ATPase activity) [Mus musculus]
Cloning: expression in Escherichia coli [Mus musculus]; expression in U2OS TRex cells [Cricetulus griseus]

Liu, C.; Hu, B. Alterations of N-ethylmaleimide-sensitive ATPase following transient cerebral ischemia (2004), Neuroscience, 128, 767-774.
Organisms: Rattus norvegicus
Natural substrates and products: ATP + H2O -> ADP + phosphate
Localisation: cytoplasm (active NSF)
Source tissue: hippocampus; neuron

Littleton, J.T.; Barnard, R.J.; Titus, S.A.; Slind, J.; Chapman, E.R.; Ganetzky, B. SNARE-complex disassembly by NSF follows synaptic-vesicle fusion (2001), Proc. Natl. Acad. Sci. USA, 98, 12233-12238.
Organisms: Drosophila melanogaster
Natural substrates and products: ATP + H2O -> ADP + phosphate
Substrates and products: ATP + H2O -> ADP + phosphate (product: dNSF-1 is involved in disassembling SNARE-complexes after fusion and before endocytosis)
Localisation: synaptic vesicle (dNSF-1 is absoluteley required for synaptic transmission in the eye)
Source tissue: eye

Shiozawa Kumik, S.K.; Maita Nobu, M.N.; Tomii Kentar, T.K.; Seto Azus, S.A.; Goda Natsuk, G.N.; Akiyama Yutak, A.Y.; Shimizu Toshiyuk, S.T.; Shirakawa Masahir, S.M.; Hiroaki Hidekaz, H.H. Crystallographic characterization of the N-terminal domain of PEX1 (2004), Acta Crystallogr. Sect. D, 60, 2098-2099.
Organisms: Mus musculus
Crystal structure: hanging-drop vapour-diffusion method. Preparation of crystals of the N-terminal domain of PEX1. The crystals belong to space group P3(1) or P3(2) with unit-cell parameters a = b = 63.5 A, c = 33.5 A, and contain one protein molecule per crystallographic asymmetric unit. 2.05 A resolution

Ramalho-Santos, J.; Schatten, G. Presence of N-ethyl maleimide sensitive factor (NSF) on the acrosome of mammalian sperm (2004), Arch. Androl., 50, 163-168.
Organisms: Bos taurus, Mus musculus
Natural substrates and products: ATP + H2O -> ADP + phosphate (ATPase N-ethylmaleimide sensitive factor may be a common feature in the triggering/regulation of membrane merging during mammalian acrosome reaction) [Mus musculus, Bos taurus]
Localisation: acrosome (localizes mainly in acrosome. ATPase N-ethylmaleimide sensitive factor may be a common feature in the triggering/regulation of membrane merging during mammalian acrosome reaction) [Mus musculus, Bos taurus]
Source tissue: sperm [Mus musculus, Bos taurus]

Fan, W.; Fujiki, Y. A temperature-sensitive CHO pex1 mutant with a novel mutation in the AAA Walker A1 motif (2006), Biochem. Biophys. Res. Commun., 345, 1434-1439.
Organisms: Cricetulus griseus
Localisation: peroxisome (the Walker A1 motif of Pex1p is essential for Pex1p-pex6p interaction and Pex1p targeting to peroxisomes)

Yamauchi, S.; Yamanaka, K.; Ogura, T. Comparative analysis of expression of two p97 homologues in Caenorhabditis elegans (2006), Biochem. Biophys. Res. Commun., 345, 746-753.
Organisms: Caenorhabditis elegans
Substrates and products: ATP + H2O -> ADP + phosphate
Source tissue: adult (adult, CDC-48.1:GFP fusion construct is expressed from embryos through to adult worms); embryo (CDC-48.1:GFP fusion construct is expressed from embryos through to adult worms); embryo (CDC-48.2:GFP fusion is mainly expressed in embryos); the expression of two p97 homologues CDC-48.1 and CDC-48.2 is differently regulated and independent of each other

Xu, W.; Zhang, Q.; Denlinger, D.L. A novel member of the NSF family in the corn earworm, Helicoverpa zea: molecular cloning, developmental expression, and tissue distribution (2006), Biochim. Biophys. Acta, 1759, 186-190.
Organisms: Helicoverpa zea
Natural substrates and products: ATP + H2O -> ADP + phosphate (the enzyme plays an essential role in intracellular membrane transport events)
Substrates and products: ATP + H2O -> ADP + phosphate
Source tissue: abdominal ganglion; brain; central nervous system (mRNA for Hez-NSF is present throughout the embryonic, larval and pupal development); not present in non-neural tissues; subesophageal ganglion; thoracic ganglion

Woods, I.G.; Lyons, D.A.; Voas, M.G.; Pogoda, H.M.; Talbot, W.S. nsf is essential for organization of myelinated axons in zebrafish (2006), Curr. Biol., 16, 636-648.
Organisms: Danio rerio
Natural substrates and products: ATP + H2O -> ADP + phosphate (essential requirement for NSF in the organization of myelinated axons)
Substrates and products: ATP + H2O -> ADP + phosphate
Source tissue: nervous system (NFS is primarily expressed in the developing nervous system. At the 14 somite stage, nsf is expressed within cells of the developing trigeminal ganglia, anterior spinal cord, and forebrain. At 20 somites, transcripts are detectable in additional cranial ganglia and throughout the length of the developing spinal cord. By 30 hours post-fertilization, nsf is also visible in regions of the developing midbrain and hindbrain and in the posterior lateral line ganglia. At 48 hours post-fertilization, expression persistes in spinal cord and is present throughout mots of the developing brain and eyes, while at 72 hours post-fertilization, spinal cord expression is less evident. Expression in the posterior lateral line ganglia persists to at least 72 hours post-fertilization)

Choi Jaebo, C.J.; Richards Keri , R.K.; Cinar Hediye Nes, C.H.; Newman Anna , N.A. N-ethylmaleimide sensitive factor is required for fusion of the C. elegans uterine anchor cell (2006), Dev. Biol., 297, 87-102.
Organisms: Caenorhabditis elegans
Source tissue: uterine anchor cell (N-ethylmaleimide sensitive factor is required for fusion of the Caenorhabditis elegans uterine anchor cell); uterus

Pontier, S.M.; Lahaie, N.; Ginham, R.; St-Gelais, F.; Bonin, H.; Bell, D.J.; Flynn, H.; Trudeau, L.E.; McIlhinney, J.; White, J.H.; Bouvier, M. Coordinated action of NSF and PKC regulates GABAB receptor signaling efficacy (2006), EMBO J., 25, 2698-2709.
Organisms: Rattus norvegicus
Natural substrates and products: ATP + H2O -> ADP + phosphate (coordinated action of NSF and PKC regulates GABAB receptor signaling efficacy)
Source tissue: brain

Vajjhala, P.R.; Wong, J.S.; To, H.Y.; Munn, A.L. The beta domain is required for Vps4p oligomerization into a functionally active ATPase (2006), FEBS J., 273, 2357-2373.
Organisms: Saccharomyces cerevisiae
Natural substrates and products: ATP + H2O -> ADP + phosphate; ATP + H2O => ADP + phosphate
Substrates and products: ATP + H2O -> ADP + phosphate (Vsp4 is an AAA ATPase which plays a key role in sorting of multivesicular bodies and facilitates transport through endosomes. The beta-domain of Vsp4p plays a critical role in the formation of a Vsp4p ATPase complex that is functional in vivo. The formation of the latter may be a prerequisite for interaction with Vta1p)
Localisation: endosome
pH range: 7.4 (ATPase activity assay)
Temperature optimum: 30 °C (ATPase activity assay)
Cloning: the vectors YCplac111, pLexA, pET11d and pB42AD are used for cloning and expression of wild-type protein, single domains and various mutants

Rosenkranz, K.; Birschmann, I.; Grunau, S.; Girzalsky, W.; Kunau, W.H.; Erdmann, R. Functional association of the AAA complex and the peroxisomal importomer (2006), FEBS J., 273, 3804-3815.
Organisms: Saccharomyces cerevisiae
Localisation: cytosol (Pex1p and Pex6p form a stable higher-molecular-mass complex in the cytosol); cytosol (Pex6p and Pex1p form a stable higher-molecular-mass complex in the cytosol)

Shiozawa Kumik, S.K.; Goda Natsuk, G.N.; Shimizu Toshiyuk, S.T.; Mizuguchi Kenj, M.K.; Kondo Naom, K.N.; Shimozawa Nobuyuk, S.N.; Shirakawa Masahir, S.M.; Hiroaki Hidekaz, H.H. The common phospholipid-binding activity of the N-terminal domains of PEX1 and VCP/p97 (2006), FEBS J., 273, 4959-4971.
Organisms: Mus musculus
Natural substrates and products: ATP + H2O -> ADP + phosphate (PEX1 is indispensable for biogenesis and maintenance of the peroxisome)
Localisation: membrane (N-terminal domain of PEX1 is one of the functional modules for membrane binding)
Cloning: N-terminal domain of PEX1

Laviolette, M.J.; Nunes, P.; Peyre, J.B.; Aigaki, T.; Stewart, B.A. A genetic screen for suppressors of Drosophila NSF2 neuromuscular junction overgrowth (2005), Genetics, 170, 779-792.
Organisms: Drosophila sp. (in: flies)
Natural substrates and products: ATP + H2O -> ADP + phosphate (NSF is important in vesicular trafficking, but neural expression of a dominant negative form of NSF2 induces an unexpected overgrowth of the DRosophila larval neuromuscular synapse)

Cui, S.Y.; Zhang, W.Q.; Xu, W.H. Spatial and temporal expression of N-ethylmaleimide-sensitive factor gene in the nervous system of the cotton bollworm, Helicoverpa armigera (2006), Insect Biochem. Mol. Biol., 36, 603-609.
Organisms: Helicoverpa armigera
Natural substrates and products: ATP + H2O -> ADP + phosphate (a central function of Helar-NSF in developmental process through regulating neurohormonr release)
Source tissue: brain (superficial layer or deep layer cells of the brain); ganglion (subesophageal or other); nervous system

Tamura, S.; Yasutake, S.; Matsumoto, N.; Fujiki, Y. Dynamic and functional assembly of the AAA peroxins, Pex1p and Pex6p, and their membrane receptor Pex26p (2006), J. Biol. Chem., 281, 27693-27704.
Organisms: Homo sapiens
Natural substrates and products: ATP + H2O -> ADP + phosphate; ATP + H2O -> ADP + phosphate (Pex1p possesses two distinct oligomeric forms, a homo-oligomer in the cytosol and a hetero-oligomer on peroxisome membranes, possibly playing distinct functions in peroxisome biogenesis)
Localisation: cytoplasm (Pex1p possesses two distinct oligomeric forms, a homo-oligomer in the cytosol and a hetero-oligomer on peroxisome membranes, possibly playing distinct functions in peroxisome biogenesis); peroxisome (membrane, Pex1p possesses two distinct oligomeric forms, a homo-oligomer in the cytosol and a hetero-oligomer on peroxisome membranes, possibly playing distinct functions in peroxisome biogenesis); peroxisome (Pex6p is predominantly localized on peroxisomes)
Source tissue: HEK-293 cell; HEK-293 cell (HsPex6p)
Subunits: oligomer (Pex1p possesses two distinct oligomeric forms, a homo-oligomer in the cytosol and a hetero-oligomer on peroxisome membranes, possibly playing distinct functions in peroxisome biogenesis. Interaction of Pex1p with Pex6p confers a conformatinal and dissociation of the Pex1p oligomer)

Enzyme: EC 3.6.4.6: vesicle-fusing ATPase.
Class: Hydrolases > Acting on acid anhydrides > Acting on acid anhydrides to facilitate cellular and subcellular movement
Synonyms: ATPase, V-ATPase, p97ATPase, Cdc48p, SEC18 gene product, NSF protein, dNSF, NSFII, SKD1, SKD2, VPS4 gene product, Vps4p, Vps4p AAA ATPase, Pex1p, Pex6p, pex22, PpPex1p, PpPex6p, HsPex6p, rat Pex6p, HsPEX1, SEC18p, NSF, VCP, ATP phosphohydrolase, N-ethylmaleimide sensitive fusion protein, NEM-sensitive fusion protein, SKD2 protein, Vesicular-fusion protein NSF, N-ethyl maleimide sensitive factor, dNSF-1, N-ethylmeleimide-sensitive factor, suppresor of potassium transport growth defect, vacular protein sorting 4 B, Vps 4B, p97, Sec18, Pex1, p97/VCP/Cdc48p homologue, CDC-48.2, C41C4.8, ATPase N-ethylmaleimide sensitive factor, NSF2, N-ethylmaleimide sensitive factor, Helar-NSF, Hez-NSF, N-ethylmaleimide-sensitive fusion protein, N-ethylmaleimide-sensitive factor, NSF-1, HsPex1p, p97/VCP/Cdc48p, CDC-48.1, C06A1.1, Cdc48, dNSF1, vesicle-fusing ATPase, N-ethylmaleimide sensitive-factor, Csc1p, End13p, Grd13p, Vpl4p, Vpt10p, Did6p, Sso0909, AAA-ATPase, vacuolar protein sorting 4 protein, SKD1/VPS4B, peptide p97, vasolin-containing protein, membrane deformation AAA ATPase, AAA ATPase Vps4, vacuolar protein sorting 4, SsoVps4, Suppressor of K+ Transport Growth Defect1, Vps4, NSF ATPase, Vps4 ATPase, triple-A ATPase, ATP6V0D2, ATP6V0D1, nsfA
BRENDA pathways: oxidative phosphorylation
KEGG pathways: Biosynthesis of secondary metabolites; Purine metabolism
MetaCyc pathways: ATP biosynthesis
Confalonieri 1995, Protein: long-tailed hamster [Cricetulus longicaudatus]; human [Homo sapiens]
Confalonieri 1995, Names used: dNSF [Drosophila melanogaster]; NSF protein [Saccharomyces cerevisiae]; NSF protein (N-ethyl-maleimide-sensitive fusion protein) [Drosophila melanogaster, Homo sapiens]; p97ATPase [Xenopus laevis]; SEC18 gene product [Saccharomyces cerevisiae, Candida albicans]; SKD2 [Mus musculus]
Finken-Eigen 1997, Protein: human [Homo sapiens]
Finken-Eigen 1997, Names used: NSF protein [Homo sapiens, Saccharomyces cerevisiae]; SKD1 [Mus musculus, Schizosaccharomyces pombe]; VPS4 gene product [Saccharomyces cerevisiae]
Babst 1997, Protein: human [Homo sapiens]
Babst 1997, Names used: Vps4p [Saccharomyces cerevisiae]
Patel 1998, Protein: Nsf2 (P54351) [Drosophila melanogaster]
Patel 1998, Names used: NSFII [Drosophila melanogaster]; Pex1p [Saccharomyces cerevisiae]; Pex6p [Saccharomyces cerevisiae]; SEC18 gene product [Saccharomyces cerevisiae]; SKD2 [Mus musculus]; VPS4 gene product [Saccharomyces cerevisiae]
Faber 1998, Names used: HsPex6p [Homo sapiens]; PpPex1p [Komagataella pastoris]; PpPex6p [Komagataella pastoris]
Tamura 1998, Protein: rat [Rattus norvegicus]
Tamura 1998, Names used: HsPEX1 [Homo sapiens]; HsPex6p [Homo sapiens]; rat Pex6p [Rattus norvegicus]
Babst 1998, Names used: Cdc48p; NSF protein; SEC18 gene product; Vps4p; Vps4p AAA ATPase
Meyer 1998, Protein: rat [Rattus norvegicus]
Meyer 1998, Names used: Cdc48p [Saccharomyces cerevisiae]; NSF protein [Saccharomyces cerevisiae]; p97ATPase [Rattus norvegicus, Xenopus laevis]; SEC18 gene product [Saccharomyces cerevisiae]
Yoshimori 2000, Protein: HeLa cells; human epidermoid carcinoma A-431 cells; human embryonic kidney HEK293 cells [Homo sapiens]; rat; rat hepatoma H-4-II-E cells [Rattus norvegicus]
Yoshimori 2000, Names used: p97ATPase [Rattus norvegicus]; SKD1 [Mus musculus]; Vps4p [Saccharomyces cerevisiae]
Collins 2000, Names used: Pex1p; pex22; Pex6p
Horsnell 2002, Names used: Sec18
Uchiyama 2002, Names used: p97
Yeo 2003, Names used: Vps4p
Fujita 2004, Names used: SKD1; suppresor of potassium transport growth defect; vacular protein sorting 4 B; Vps 4B
Mohtashami 2001, Names used: dNSF-1; NEM-sensitive fusion protein
Whiteheart 2004, Names used: NSF
Dalal 2004, Names used: N-ethyl maleimide sensitive factor [Cricetulus griseus]; NSF [Cricetulus griseus]
Liu 2004, Names used: N-ethylmeleimide-sensitive factor; NSF
Littleton 2001, Names used: dNSF-1
Shiozawa Kumik 2004, Names used: Pex1
Ramalho-Santos 2004, Names used: ATPase N-ethylmaleimide sensitive factor [Mus musculus, Bos taurus]; NSF [Mus musculus, Bos taurus]
Fan 2006, Names used: Pex1p
Yamauchi 2006, Names used: C06A1.1; C41C4.8; CDC-48.1; CDC-48.2; p97/VCP/Cdc48p homologue
Xu 2006, Names used: Hez-NSF; N-ethylmaleimide-sensitive fusion protein
Woods 2006, Names used: N-ethylmaleimide sensitive factor; NSF
Choi Jaebo 2006, Names used: NSF-1 (there are two NSF-1 isoforms, which are expressed in distinct tissues through two separate promoters)
Vajjhala 2006, Names used: Csc1p; Did6p; End13p; Grd13p; Vpl4p; Vps4p; Vpt10p
Rosenkranz 2006, Names used: Pex1p; Pex6p
Shiozawa Kumik 2006, Names used: Pex1
Laviolette 2005, Names used: N-ethylmaleimide sensitive factor; NSF2
Cui 2006a, Names used: Helar-NSF
Tamura 2006, Names used: HsPex1p; HsPex6p